# Protein Synthesis: Tryptophan (SMP0119303, PW120526)

Organism: Homo sapiens
Category: Protein Pathway

## Steps
1. tRNA(Trp) + Adenosine triphosphate + L-Tryptophan => Adenosine monophosphate + L-Tryptophyl-tRNA(Trp) + Pyrophosphate; enzyme: Tryptophan--tRNA ligase, cytoplasmic (WARS1); in Cytoplasm
2. Large 60S Ribosomal Subunit (Homo sapiens)_Small 40S Ribosomal Subunit (Homo sapiens)_mRNA (RPL28, RPL23, RPL37A, RPL10, RPLP2, RPL27, RPL30, RPL13, RPL36A, RPL17, RPLP0, RPL11, RPL29, RPL6, RPL23A, RPL12, RPL4, RPL41, RPL8, RPL19, RPL14, RPL35A, RPL10A, RPL13A, RPL38, RPL5, RPL7, RPL15, RPL3, RPLP1, RPL31, RPL34, RPL26, RPL18, RPL37, RPL9, RPL18A, RPL22, RPL36, RPL24, UBA52, RPL35, RPL32, RPL21, RPL7A, RPL27A, RPL39, RACK1, RPS6, RPS8, RPS20, RPS27, FAU, RPS11, RPS23, RPS29, RPS15A, RPS17, RPS26, RPS3, RPS14, RPS12, RPS19, RPSA, RPS24, RPS4X, RPS7, RPS16, RPS28, RPS15, RPS9, RPS10, RPS21, RPS13, RPS3A, RPS18, RPS5, RPS2, RPS25) + L-Tryptophyl-tRNA(Trp) => L-Tryptophyl-tRNA(Trp)_Large 60S Ribosomal Subunit (Homo sapiens)_Small 40S Ribosomal Subunit (Homo sapiens)_mRNA (RPL28, RPL23, RPL37A, RPL10, RPLP2, RPL27, RPL30, RPL13, RPL36A, RPL17, RPLP0, RPL11, RPL29, RPL6, RPL23A, RPL12, RPL4, RPL41, RPL8, RPL19, RPL14, RPL35A, RPL10A, RPL13A, RPL38, RPL5, RPL7, RPL15, RPL3, RPLP1, RPL31, RPL34, RPL26, RPL18, RPL37, RPL9, RPL18A, RPL22, RPL36, RPL24, UBA52, RPL35, RPL32, RPL21, RPL7A, RPL27A, RPL39, RACK1, RPS6, RPS8, RPS20, RPS27, FAU, RPS11, RPS23, RPS29, RPS15A, RPS17, RPS26, RPS3, RPS14, RPS12, RPS19, RPSA, RPS24, RPS4X, RPS7, RPS16, RPS28, RPS15, RPS9, RPS10, RPS21, RPS13, RPS3A, RPS18, RPS5, RPS2, RPS25); in Cytoplasm

## Linked pathways
Tryptophan Metabolism (SMP0000063) via L-Tryptophan

## Proteins
60S ribosomal protein L10 (RPL10, P27635); 60S ribosomal protein L10a (RPL10A, P62906); 60S ribosomal protein L11 (RPL11, P62913); 60S ribosomal protein L12 (RPL12, P30050); 60S ribosomal protein L13 (RPL13, P26373); 60S ribosomal protein L13a (RPL13A, P40429); 60S ribosomal protein L14 (RPL14, P50914); 60S ribosomal protein L15 (RPL15, P61313); 60S ribosomal protein L17 (RPL17, P18621); 60S ribosomal protein L18 (RPL18, Q07020); 60S ribosomal protein L18a (RPL18A, Q02543); 60S ribosomal protein L19 (RPL19, P84098); 60S ribosomal protein L21 (RPL21, P46778); 60S ribosomal protein L23 (RPL23, P62829); 60S ribosomal protein L23a (RPL23A, P62750); 60S ribosomal protein L24 (RPL24, P83731); 60S ribosomal protein L26 (RPL26, P61254); 60S ribosomal protein L27 (RPL27, P61353); 60S ribosomal protein L27a (RPL27A, P46776); 60S ribosomal protein L28 (RPL28, P46779); 60S ribosomal protein L3 (RPL3, P39023); 60S ribosomal protein L30 (RPL30, P62888); 60S ribosomal protein L31 (RPL31, P62899); 60S ribosomal protein L32 (RPL32, P62910); 60S ribosomal protein L34 (RPL34, P49207); 60S ribosomal protein L35 (RPL35, P42766); 60S ribosomal protein L41 (RPL41, P62945); 60S ribosomal protein L5 (RPL5, P46777); 60S ribosomal protein L6 (RPL6, Q02878); 60S ribosomal protein L35a (RPL35A, P18077); 60S ribosomal protein L36 (RPL36, Q9Y3U8); Tryptophan--tRNA ligase, cytoplasmic (WARS1, P23381); 60S ribosomal protein L36a (RPL36A, P83881); 60S ribosomal protein L37 (RPL37, P61927); 60S ribosomal protein L37a (RPL37A, P61513); 60S ribosomal protein L38 (RPL38, P63173); 60S ribosomal protein L39 (RPL39, P62891); 60S ribosomal protein L4 (RPL4, P36578); Ubiquitin-60S ribosomal protein L40 (UBA52, P62987); 60S ribosomal protein L7 (RPL7, P18124); 60S ribosomal protein L7a (RPL7A, P62424); 60S ribosomal protein L8 (RPL8, P62917); 60S ribosomal protein L9 (RPL9, P32969); 60S acidic ribosomal protein P0 (RPLP0, P05388); 60S acidic ribosomal protein P1 (RPLP1, P05386); 60S acidic ribosomal protein P2 (RPLP2, P05387); 40S ribosomal protein S13 (RPS13, P62277); 40S ribosomal protein S12 (RPS12, P25398); 40S ribosomal protein S11 (RPS11, P62280); 40S ribosomal protein S10 (RPS10, P46783); 40S ribosomal protein S30 (FAU, P62861); 40S ribosomal protein S16 (RPS16, P62249); 40S ribosomal protein S15a (RPS15A, P62244); 40S ribosomal protein S15 (RPS15, P62841); 40S ribosomal protein S14 (RPS14, P62263); 40S ribosomal protein S23 (RPS23, P62266); 40S ribosomal protein S27 (RPS27, P42677); 40S ribosomal protein S21 (RPS21, P63220); 40S ribosomal protein S20 (RPS20, P60866); 40S ribosomal protein S2 (RPS2, P15880); 40S ribosomal protein S19 (RPS19, P39019); 40S ribosomal protein S18 (RPS18, P62269); 40S ribosomal protein S17 (RPS17, P08708); 40S ribosomal protein S26 (RPS26, P62854); 40S ribosomal protein S25 (RPS25, P62851); 40S ribosomal protein S24 (RPS24, P62847); 40S ribosomal protein S6 (RPS6, P62753); 40S ribosomal protein S5 (RPS5, P46782); Receptor of activated protein C kinase 1 (RACK1, P63244); 40S ribosomal protein S4, X isoform (RPS4X, P62701); 40S ribosomal protein S3a (RPS3A, P61247); 40S ribosomal protein S3 (RPS3, P23396); 40S ribosomal protein S29 (RPS29, P62273); 40S ribosomal protein S28 (RPS28, P62857); 60S ribosomal protein L29 (RPL29, P47914); 60S ribosomal protein L22 (RPL22, P35268); 40S ribosomal protein S8 (RPS8, P62241); 40S ribosomal protein S7 (RPS7, P62081); 40S ribosomal protein SA (RPSA, P08865); 40S ribosomal protein S9 (RPS9, P46781)

## Metabolites
Adenosine monophosphate; Adenosine triphosphate; L-Tryptophan; Pyrophosphate

## Summary
Protein synthesis is an essential life process that builds the important large amino acid macromolecules that function as enzymes, antibodies, and cellular structural components. Although synthesis begins with the transcription of DNA into RNA, this pathway depicts the reactions that occur during translation. Transcribed messenger RNA (mRNA), which contains the genetic code to direct protein synthesis, is transported out of the nucleus and becomes bound to ribosomes in the cytoplasm or endoplasmic reticulum. The amino acids required to assemble polypeptide chains are delivered to the ribosomes using transfer RNA (tRNA). Each tRNA molecule has both a binding site for a specific amino acid and a three-nucleotide sequence called the anticodon that forms three complementary base pairs with an mRNA codon. Charging or loading the appropriate amino acid onto its tRNA is carried out by an aminoacyl-tRNA synthetase (aaRS or ARS), also called tRNA-ligase. This enzyme catalyzes the esterification of an amino acid to one of all its compatible tRNAs to form an aminoacyl-tRNA. Each of the twenty amino acids has a corresponding aa-tRNA made by a specific aminoacyl-tRNA synthetase. Ribosomes match the anticodons of the charged tRNA molecules with successive codons of the mRNA. After a match is found, the ribosome transfers the amino acid from the matching tRNA onto the growing peptide chain via a reaction termed peptide condensation, and the tRNAs, no longer carrying amino acids, are released.

## References
PMID 1761529, PMID 12962325, PMID 8706699, PMID 1763065, PMID 1765274, PMID 15461802, PMID 14702039, PMID 10591208, PMID 8268230, PMID 11875025, PMID 7772601